Organism: Homo sapiens
Source: iPTMnet

Substrates (acetylation sites) (22):
- ABL1 (ABL proto-oncogene 1, non-receptor tyrosine kinase): K730 (PRO); PMID 16648821
- AR (androgen receptor): K631 (PRO); K633 (PRO); K634 (PRO); PMID 11971970
- ATF2 (activating transcription factor 2): K357 (PRO); K374 (PRO); PMID 17590016
- ATF4 (activating transcription factor 4): K311 (PRO); PMID 16219772
- CDK9 (cyclin dependent kinase 9): K44 (PRO); K48 (PRO); PMID 18250157
- CTBP2 (C-terminal binding protein 2): K10 (PRO); K6 (PRO); K8 (PRO); PMID 16356938
- CTNNB1 (catenin beta 1): K345 (PRO); PMID 15060161
- DUSP1 (dual specificity phosphatase 1): K57 (PRO); PMID 18504304
- ESR1 (estrogen receptor 1): K266 (PRO); K268 (PRO); PMID 16497729
- ETV1 (ETS variant transcription factor 1): K116 (PRO); K33 (PRO); PMID 12917345
- JUN (Jun proto-oncogene, AP-1 transcription factor subunit): K268 (PRO); K271 (PRO); K273 (PRO); PMID 18793328
- MTA1 (metastasis associated 1): K626 (PRO); PMID 16617102
- NEIL2 (nei like DNA glycosylase 2): K154 (PRO); K50 (PRO); PMID 15175427
- NFYA (nuclear transcription factor Y subunit alpha): K284 (PRO); K290 (PRO); PMID 18815279
- NR1H4 (nuclear receptor subfamily 1 group H member 4): K157 (PRO); K217 (PRO); PMID 19883617
- NR5A1 (nuclear receptor subfamily 5 group A member 1): K106 (PRO); K109 (PRO); K110 (PRO); PMID 16287857
- NRIP1 (nuclear receptor interacting protein 1): K446 (PRO); PMID 11509661
- OGG1 (8-oxoguanine DNA glycosylase): K338 (PRO); K341 (PRO); PMID 16478987
- POLB (DNA polymerase beta): K72 (PRO); PMID 12453427
- RB1 (RB transcriptional corepressor 1): K873 (PRO); K874 (PRO); PMID 16374512
- RUNX1 (RUNX family transcription factor 1): K24 (PRO); K43 (PRO); PMID 14752096
- SREBF1 (sterol regulatory element binding transcription factor 1): K324 (PRO); K333 (PRO); PMID 12640139

Enzyme: PR:000007102
